Relations of Homo sapiens NPIPA5 in Comparative Toxicogenomics Database, through Pathway Commons

NPIPA5 is affected by all-trans-retinoic acid [PMID 33167477]; cadmium atom [PMID 35301059]; ethylparaben [PMID 37690743]; sodium arsenite [PMID 28595984].